EC 3.2.1.74, glucan 1,4-beta-glucosidase (SABIO-RK enzyme)
Other names: 4-beta-D-glucan glucohydrolase; exo-1,4-beta-glucosidase; exocellulase; exo-beta-1,4-glucosidase; exo-beta-1,4-glucanase; beta-1,4-beta-glucanase; beta-glucosidase; exo-1,4-beta-glucanase; 1,4-beta-D-glucan glucohydrolase
Class: Hydrolases > Glycosidases > Hydrolysing O-glycosyl compounds

Reactions measured:
- H2O + Cellobiose <-> 2 beta-D-Glucose
- H2O + Cellobiose <-> 2 D-Glucose
- H2O + Cellotriose <-> D-Glucose + Cellobiose
- H2O + Cellotetraose <-> D-Glucose + Cellotriose
- H2O + Cellopentaose <-> D-Glucose + Cellotetraose
- H2O + Celloheptaose <-> D-Glucose + Cellohexaose
- H2O + Cellohexaose <-> D-Glucose + Cellopentaose
- H2O + Laminaribiose <-> 2 beta-D-Glucose
- H2O + Laminaritriose <-> beta-D-Glucose + Laminaribiose
- H2O + Laminaritetraose <-> beta-D-Glucose + Laminaritriose
- H2O + p-Nitrophenyl-beta-D-glucoside <-> beta-D-Glucose + p-Nitrophenol
- beta-D-Glucose + p-Nitrophenyl-beta-D-glucoside <-> Cellobiose + p-Nitrophenol